MNXR150051: 6,7,4'-trihydroxyflavanone,NADPH:oxygen oxidoreductase (isoflavanone-forming)

Reaction: H(+) + (2S)-6,7,4'-trihydroxyflavanone + O2 + NADPH = 2,6,7,4'-tetrahydroxyisoflavanone + NADP(+) + H2O
Mass and charge balanced.
Compounds:
- H(+) (MNXM1; mnx:PROTON), H, charge 1, SMILES [H+]
- (2S)-6,7,4'-trihydroxyflavanone (MNXM5563; metacycM:CPD-6996), C15H12O5, charge 0, SMILES O=C1C[C@@H](C2=CC=C(O)C=C2)OC2=CC(O)=C(O)C=C12
- O2 (MNXM735438; chebi:15379), O2, charge 0, SMILES O=O
- NADPH (MNXM738702; chebi:57783), C21H26N7O17P3, charge -4, SMILES NC(=O)C1=CN([C@@H]2O[C@H](COP(=O)([O-])OP(=O)([O-])OC[C@H]3O[C@@H](N4C=NC5=C4N=CN=C5N)[C@H](OP(=O)([O-])[O-])[C@@H]3O)[C@@H](O)[C@H]2O)C=CC1
- 2,6,7,4'-tetrahydroxyisoflavanone (MNXM5445; chebi:80397), C15H12O6, charge 0, SMILES O=C1C2=CC(O)=C(O)C=C2OC(O)C1C1=CC=C(O)C=C1
- NADP(+) (MNXM5; chebi:58349), C21H25N7O17P3, charge -3, SMILES NC(=O)C1=CC=C[N+]([C@@H]2O[C@H](COP(=O)([O-])OP(=O)([O-])OC[C@H]3O[C@@H](N4C=NC5=C4N=CN=C5N)[C@H](OP(=O)([O-])[O-])[C@@H]3O)[C@@H](O)[C@H]2O)=C1
- H2O (WATER; mnx:WATER), H2O, charge 0, SMILES [H]O[H]
EC numbers: 1.14.13.-; 1.14.13.86 (Transferred entry: 1.14.13.136)

The same reaction in each source database:
- ModelSEED rxn07529 (6,7,4'-trihydroxyflavanone,NADPH:oxygen oxidoreductase (isoflavanone-forming); (isoflavanone-forming); 6,7,4'-trihydroxyflavanone,NADPH:oxygen oxidoreductase; 6,7,4'-trihydroxyflavanone,NADPH:oxygen oxidoreductase (hydroxylating, aryl migration); R07715): NADPH + O2 + H+ + 6,7,4'-Trihydroxyflavanone = H2O + NADP + 2,6,7,4'-Tetrahydroxyisoflavanone
- ModelSEED rxn24350 (RXN-7655.v; (isoflavanone-forming); 6,7,4'-trihydroxyflavanone,NADPH:oxygen oxidoreductase; 6,7,4'-trihydroxyflavanone,NADPH:oxygen oxidoreductase (hydroxylating, aryl migration); 6,7,4'-trihydroxyflavanone,NADPH:oxygen oxidoreductase (isoflavanone-forming)): NADPH + O2 + H+ + 6,7,4'-Trihydroxyflavanone = H2O + NADP + 2,6,7,4'-Tetrahydroxyisoflavanone
